RBP4, retinol binding protein 4, plasma (Homo sapiens)
======================================================

Lipid-related gene in the LIPID MAPS Proteome Database (LMP001195). Gene ID 5950. UniProt P02753.

Synonyms: RDCCAS
Alternate names: retinol-binding protein 4; RBP; PRBP; plasma retinol-binding protein; retinol-binding protein 4, interstitial
Map Location: 10q23.33
Summary: This protein belongs to the lipocalin family and is the specific carrier for retinol (vitamin A alcohol) in the blood. It delivers retinol from the liver stores to the peripheral tissues. In plasma, the RBP-retinol complex interacts with transthyretin which prevents its loss by filtration through the kidney glomeruli. A deficiency of vitamin A blocks secretion of the binding protein posttranslationally and results in defective delivery and supply to the epidermal cells. [provided by RefSeq, Jul 2008]
Disease: Retinal dystrophy, iris coloboma, and comedogenic acne syndrome (RDCCAS) [MIM
Function: Delivers retinol from the liver stores to the peripheral tissues. In plasma, the RBP-retinol complex interacts with transthyretin, this prevents its loss by filtration through the kidney glomeruli.
Similarity: Belongs to the calycin superfamily. Lipocalin family.
Subcellular Location: Secreted.
Reactome pathways: Retinoid metabolism and transport; The canonical retinoid cycle in rods (twilight vision)
GO function: retinal binding (IEA); retinol binding (IDA); retinol transporter activity (IC)
GO process: cardiac muscle tissue development (ISS); detection of light stimulus involved in visual perception (IEA); embryonic organ morphogenesis (ISS); embryonic retina morphogenesis in camera-type eye (ISS); embryonic skeletal system development (ISS); eye development (IMP); female genitalia morphogenesis (ISS); gluconeogenesis (IMP); glucose homeostasis (IDA); heart development (ISS); heart trabecula formation (ISS); lung development (ISS); maintenance of gastrointestinal epithelium (IDA); male gonad development (IEA); negative regulation of cardiac muscle cell proliferation (ISS); phototransduction, visible light (TAS); positive regulation of immunoglobulin secretion (ISS); positive regulation of insulin secretion (IMP); response to ethanol (IEA); response to insulin (IEA); response to retinoic acid (IDA); retinal metabolic process (IEA); retinoid metabolic process (TAS); retinol metabolic process (IMP); retinol transport (IC); spermatogenesis (IEA); urinary bladder development (ISS); uterus development (ISS); vagina development (ISS)
GO component: cytosol (TAS); extracellular region (TAS); extracellular space (IDA); extracellular vesicular exosome (IDA); protein complex (IEA)
Domains: Calycin; Calycin-like; Lipocalin; Lipocalin family conserved site; Lipocalin, ApoD type; Lipocalin/cytosolic fatty-acid binding domain; Retinol binding protein/Purpurin